Glucolepidiin
KEGG compound C08413
Also called: Ethyl glucosinolate

## Properties
- Formula: C9H17NO9S2
- Exact mass: 347.0345
- Mol weight: 347.37

## Classification
- Phytochemical compounds > Amino acid related compounds > Glucosinolates > Glucosinolates derived from alanine

## Cross-references
- CAS: 101144-39-2
- PubChem: 10609
- NIKKAJI: J2.766.013D
